# dimethylglycine N-methyltransferase
KEGG ortholog K13042
Symbol: bsmB
EC: 2.1.1.161

Reactions catalysed:
  S-Adenosyl-L-methionine + N,N-Dimethylglycine <=> S-Adenosyl-L-homocysteine + Betaine (R07244)

Pathways:
  Glycine, serine and threonine metabolism (map00260)
  Metabolic pathways (map01100)

Functional classification:
  Enzymes > 2. Transferases > 2.1  Transferring one-carbon groups > 2.1.1  Methyltransferases > 2.1.1.161  dimethylglycine N-methyltransferase

Cross-references:
  GO: 0052729

References:
  Lu WD et al. Identification of glycine betaine as compatible solute in Synechococcus sp. WH8102 and characterization of its N-methyltransferase genes involved in betaine synthesis. Arch Microbiol 186:495-506 (2006) doi:10.1007/s00203-006-0167-8
